A mathematical model

Component cell
  values: V = -85.5688 millivolt, stim_start = 100 millisecond, stim_period = 1000 millisecond, stim_duration = 5 millisecond, stim_amplitude = 9.5 microA per microF
  i_Stim = {-stim_amplitude if time - floor(time / stim_period) * stim_period >= stim_start and time - floor(time / stim_period) * stim_period <= stim_start + stim_duration; otherwise 0}
  d(V)/dtime = -(i_Na + i_Nab + i_NaK + i_Kr + i_Ks + i_tos + i_tof + i_K1 + i_NaCa + i_Cl_Ca + i_Clb + i_CaL + i_Cab + i_Cap + i_Kp + i_Stim)
Component model_parameters
  values: Ko = 5.4 millimolar, Nao = 140 millimolar, Cao = 1.8 millimolar, Clo = 150 millimolar, Ki = 135 millimolar, Mgi = 1 millimolar, Cli = 15 millimolar, R = 8314.3 joule per kilomole kelvin, T = 310 kelvin, F = 96485 coulomb per mole, Cm = 1.381e-10 farad, cell_length = 100 micrometre, cell_radius = 10.25 micrometre
  Vol_Cell = 3.14159 * (cell_radius / 1000)^2 * cell_length / 1000^3
  Vol_SR = 0.035 * Vol_Cell
  Vol_SL = 0.02 * Vol_Cell
  Vol_jct = 0.0539 * 0.01 * Vol_Cell
  Vol_myo = 0.65 * Vol_Cell
Component reversal_potentials
  E_Na_jct = R * T / F * ln(Nao / Na_jct)
  E_Na_SL = R * T / F * ln(Nao / Na_SL)
  E_Ca_jct = R * T / (2 * F) * ln(Cao / Ca_jct)
  E_Ca_SL = R * T / (2 * F) * ln(Cao / Ca_SL)
  E_K = R * T / F * ln(Ko / Ki)
  E_Cl = R * T / F * ln(Cli / Clo)
Component INa
  values: G_INa = 16 milliS per microF, Fx_Na_jct = 0.11, Fx_Na_SL = 0.89
  openProb = m^3 * h * j
  i_Na_jct = Fx_Na_jct * G_INa * openProb * (V - E_Na_jct)
  i_Na_SL = Fx_Na_SL * G_INa * openProb * (V - E_Na_SL)
  i_Na = i_Na_jct + i_Na_SL
Component INa_h_gate
  values: h = 0.9867
  alpha_h = {0.135 * exp((80 + V) / (-6.8)) if V < -40; otherwise 0}
  beta_h = {3.56 * exp(0.079 * V) + 310000 * exp(0.35 * V) if V < -40; otherwise 1 / (0.13 * (1 + exp((V + 10.66) / (-11.1))))}
  d(h)/dtime = alpha_h * (1 - h) - beta_h * h
Component INa_j_gate
  values: j = 0.991562
  alpha_j = {((-127140) * exp(0.2444 * V) - 3.474e-05 * exp((-0.04391) * V)) * (V + 37.78) / 1 / (1 + exp(0.311 * (V + 79.23))) if V < -40; otherwise 0}
  beta_j = {0.1212 * exp((-0.01052) * V) / (1 + exp((-0.1378) * (V + 40.14))) if V < -40; otherwise 0.3 * exp((-2.535e-07) * V) / (1 + exp((-0.1) * (V + 32)))}
  d(j)/dtime = alpha_j * (1 - j) - beta_j * j
Component INa_m_gate
  values: m = 0.00140563
  alpha_m = 0.32 * (V + 47.13) / 1 / (1 - exp((-0.1) * (V + 47.13)))
  beta_m = 0.08 * exp((-V) / 11)
  d(m)/dtime = alpha_m * (1 - m) - beta_m * m
Component INab
  values: G_NaBk = 0.000297 milliS per microF, Fx_NaBk_jct = 0.11, Fx_NaBk_SL = 0.89
  i_Nab_jct = Fx_NaBk_jct * G_NaBk * (V - E_Na_jct)
  i_Nab_SL = Fx_NaBk_SL * G_NaBk * (V - E_Na_SL)
  i_Nab = i_Nab_jct + i_Nab_SL
Component INaK
  values: H_NaK = 4, Km_Nai = 11 millimolar, Km_Ko = 1.5 millimolar, I_NaK_max = 1.90719 microA per microF, Fx_NaK_jct = 0.11, Fx_NaK_SL = 0.89
  sigma = (exp(Nao / 67.3) - 1) / 7
  f_NaK = 1 / (1 + 0.1245 * exp((-0.1) * V * F / (R * T)) + 0.0365 * sigma * exp((-V) * F / (R * T)))
  i_NaK_jct = Fx_NaK_jct * I_NaK_max * f_NaK / (1 + (Km_Nai / Na_jct)^H_NaK) * Ko / (Ko + Km_Ko)
  i_NaK_SL = Fx_NaK_SL * I_NaK_max * f_NaK / (1 + (Km_Nai / Na_SL)^H_NaK) * Ko / (Ko + Km_Ko)
  i_NaK = i_NaK_jct + i_NaK_SL
Component IKr
  G_IKr = 0.03 * sqrt(Ko / 5.4)
  i_Kr = G_IKr * Xr * Rr * (V - E_K)
Component IKr_Xr_gate
  values: Xr = 0.00864139
  d(Xr)/dtime = (Xr_infinity - Xr) / tau_Xr
  Xr_infinity = 1 / (1 + exp((-(50 + V)) / 7.5))
  tau_Xr = 1 / (0.00138 * (V + 7) / (1 - exp((-0.123) * (V + 7))) + 0.00061 * (V + 10) / (exp(0.145 * (V + 10)) - 1))
Component IKr_Rr_gate
  Rr = 1 / (1 + exp((33 + V) / 22.4))
Component IKs
  values: Fx_Ks_jct = 0.11, Fx_Ks_SL = 0.89, pKNa = 0.01833
  pCa_jct = -log10(Ca_jct / 1) + 3
  pCa_SL = -log10(Ca_SL / 1) + 3
  G_Ks_jct = 0.07 * (0.057 + 0.19 / (1 + exp((-7.2 + pCa_jct) / 0.6)))
  G_Ks_SL = 0.07 * (0.057 + 0.19 / (1 + exp((-7.2 + pCa_SL) / 0.6)))
  E_Ks = R * T / F * ln((Ko + pKNa * Nao) / (Ki + pKNa * Nai))
  i_Ks_jct = Fx_Ks_jct * G_Ks_jct * Xs^2 * (V - E_Ks)
  i_Ks_SL = Fx_Ks_SL * G_Ks_SL * Xs^2 * (V - E_Ks)
  i_Ks = i_Ks_jct + i_Ks_SL
Component IKs_Xs_gate
  values: Xs = 0.00541203
  d(Xs)/dtime = (Xs_infinity - Xs) / tau_Xs
  Xs_infinity = 1 / (1 + exp((-(V - 1.5)) / 16.7))
  tau_Xs = 1 / (7.19e-05 * (V + 30) / (1 - exp((-0.148) * (V + 30))) + 0.000131 * (V + 30) / (-1 + exp(0.0687 * (V + 30))))
Component IKp
  values: g_Kp = 0.001 milliS per microF
  i_Kp = g_Kp * (V - E_K) / (1 + exp(7.488 - V / 5.98))
Component Itos
  values: G_tos = 0.06 milliS per microF
  i_tos = G_tos * X_tos * (Y_tos + 0.5 * R_tos) * (V - E_K)
Component Itos_X_gate
  values: X_tos = 0.00405157
  d(X_tos)/dtime = (X_tos_infinity - X_tos) / tau_X_tos
  X_tos_infinity = 1 / (1 + exp((-(V + 3)) / 15))
  tau_X_tos = 9 / (1 + exp((V + 3) / 15)) + 0.5
Component Itos_Y_gate
  values: Y_tos = 0.994551
  d(Y_tos)/dtime = (Y_tos_infinity - Y_tos) / tau_Y_tos
  Y_tos_infinity = 1 / (1 + exp((V + 33.5) / 10))
  tau_Y_tos = 3000 / (1 + exp((V + 60) / 10)) + 30
Component Itos_R_gate
  values: R_tos = 0.9946
  R_tos_infinity = 1 / (1 + exp((V + 33.5) / 10))
  tau_R_tos = 2800 / (1 + exp((V + 60) / 10)) + 220
  d(R_tos)/dtime = (R_tos_infinity - R_tos) / tau_R_tos
Component Itof
  values: G_tof = 0.02 milliS per microF
  i_tof = G_tof * X_tof * Y_tof * (V - E_K)
Component Itof_X_gate
  values: X_tof = 0.00405157
  d(X_tof)/dtime = (X_tof_infinity - X_tof) / tau_X_tof
  X_tof_infinity = 1 / (1 + exp((-(V + 3)) / 15))
  tau_X_tof = 3.5 * exp(-(V / 30)^2) + 1.5
Component Itof_Y_gate
  values: Y_tof = 0.994551
  d(Y_tof)/dtime = (Y_tof_infinity - Y_tof) / tau_Y_tof
  Y_tof_infinity = 1 / (1 + exp((V + 33.5) / 10))
  tau_Y_tof = 20 / (1 + exp((V + 33.5) / 10)) + 20
Component IK1
  G_K1 = 0.9 * sqrt(Ko / 5.4)
  i_K1 = G_K1 * K1_infinity * (V - E_K)
Component IK1_K1_gate
  K1_infinity = alpha_K1 / (alpha_K1 + beta_K1)
  alpha_K1 = 1.02 / (1 + exp(0.2385 * (V - (E_K + 59.215))))
  beta_K1 = (0.49124 * exp(0.08032 * (V - E_K + 5.476)) + 1 * exp(0.06175 * (V - (E_K + 594.31)))) / (1 + exp((-0.5143) * (V - E_K + 4.753)))
Component ICl_Ca
  values: G_Cl = 0.109625 milliS per microF, Kd_ClCa = 0.1 millimolar, Fx_Cl_jct = 0.11, Fx_Cl_SL = 0.89
  i_Cl_Ca = G_Cl * (V - E_Cl) * (Fx_Cl_jct / (1 + Kd_ClCa / Ca_jct) + Fx_Cl_SL / (1 + Kd_ClCa / Ca_SL))
Component IClb
  values: G_ClBk = 0.009 milliS per microF
  i_Clb = G_ClBk * (V - E_Cl)
Component ICaL
  values: PCa = 0.00054 litre per farad millisecond, PNa = 1.5e-08 litre per farad millisecond, PK = 2.7e-07 litre per farad millisecond, Fx_ICaL_jct = 0.9, Fx_ICaL_SL = 0.1, gamma_Cai = 0.341, gamma_Cao = 0.341, gamma_Nai = 0.75, gamma_Nao = 0.75, gamma_Ki = 0.75, gamma_Ko = 0.75, Q10_CaL = 1.8
  Q_CaL = Q10_CaL^((T - 310) / 10)
  temp = 0.45 * d * f * Q_CaL * V * F^2 / (R * T)
  i_CaL_Ca_jct = temp * fCa_jct * Fx_ICaL_jct * PCa * 4 * (gamma_Cai * Ca_jct * exp(2 * V * F / (R * T)) - gamma_Cao * Cao) / (exp(2 * V * F / (R * T)) - 1)
  i_CaL_Na_jct = temp * fCa_jct * Fx_ICaL_jct * PNa * (gamma_Nai * Na_jct * exp(V * F / (R * T)) - gamma_Nao * Nao) / (exp(V * F / (R * T)) - 1)
  i_CaL_Ca_SL = temp * fCa_SL * Fx_ICaL_SL * PCa * 4 * (gamma_Cai * Ca_SL * exp(2 * V * F / (R * T)) - gamma_Cao * Cao) / (exp(2 * V * F / (R * T)) - 1)
  i_CaL_Na_SL = temp * fCa_SL * Fx_ICaL_SL * PNa * (gamma_Nai * Na_SL * exp(V * F / (R * T)) - gamma_Nao * Nao) / (exp(V * F / (R * T)) - 1)
  i_CaL_K = temp * (fCa_SL * Fx_ICaL_SL + fCa_jct * Fx_ICaL_jct) * PK * (gamma_Ki * Ki * exp(V * F / (R * T)) - gamma_Ko * Ko) / (exp(V * F / (R * T)) - 1)
  i_CaL = i_CaL_Ca_SL + i_CaL_Ca_jct + i_CaL_Na_SL + i_CaL_Na_jct + i_CaL_K
Component ICaL_d_gate
  values: d = 7.17566e-06
  d_infinity = 1 / (1 + exp((-(V + 14.5)) / 6))
  tau_d = 1 * d_infinity * (1 - exp((-(V + 14.5)) / 6)) / (0.035 * (V + 14.5))
  d(d)/dtime = (d_infinity - d) / tau_d
Component ICaL_f_gate
  values: f = 1.00068
  f_infinity = 1 / (1 + exp((V + 35.06) / 3.6)) + 0.6 / (1 + exp((50 - V) / 20))
  tau_f = 1 / (0.0197 * exp(-(0.0337 * (V + 14.5))^2) + 0.02)
  d(f)/dtime = (f_infinity - f) / tau_f
Component ICaL_fCa_gate
  values: fCaB_SL = 0.0145261, fCaB_jct = 0.0242199
  fCa_SL = 1 - fCaB_SL
  fCa_jct = 1 - fCaB_jct
  d(fCaB_SL)/dtime = 1.7 * Ca_SL * (1 - fCaB_SL) - 0.0119 * fCaB_SL
  d(fCaB_jct)/dtime = 1.7 * Ca_jct * (1 - fCaB_jct) - 0.0119 * fCaB_jct
Component INaCa
  values: V_max = 9 microA per microF, Fx_NCX_jct = 0.11, Fx_NCX_SL = 0.89, Q10_NCX = 1.57, K_mNai = 12.29 millimolar, K_mCao = 1.3 millimolar, K_mNao = 87.5 millimolar, K_mCai = 0.00359 millimolar, Kd_act = 0.000256 millimolar, ksat = 0.27, eta = 0.35, HNa = 3
  temp_jct = (exp(eta * V * F / (R * T)) * Na_jct^HNa * Cao - exp((eta - 1) * V * F / (R * T)) * Nao^HNa * Ca_jct) / (1 + ksat * exp((eta - 1) * V * F / (R * T)))
  temp_SL = (exp(eta * V * F / (R * T)) * Na_SL^HNa * Cao - exp((eta - 1) * V * F / (R * T)) * Nao^HNa * Ca_SL) / (1 + ksat * exp((eta - 1) * V * F / (R * T)))
  Q_NCX = Q10_NCX^((T - 310) / 10)
  Ka_SL = 1 / (1 + (Kd_act / Ca_SL)^3)
  Ka_jct = 1 / (1 + (Kd_act / Ca_jct)^3)
  i_NaCa_jct = Fx_NCX_jct * V_max * Ka_jct * Q_NCX * temp_jct / (K_mCai * Nao^HNa * (1 + (Na_jct / K_mNai)^HNa) + K_mNao^HNa * Ca_jct * (1 + Ca_jct / K_mCai) + K_mCao * Na_jct^HNa + Na_jct^HNa * Cao + Nao^HNa * Ca_jct)
  i_NaCa_SL = Fx_NCX_SL * V_max * Ka_SL * Q_NCX * temp_SL / (K_mCai * Nao^HNa * (1 + (Na_SL / K_mNai)^HNa) + K_mNao^HNa * Ca_SL * (1 + Ca_SL / K_mCai) + K_mCao * Na_SL^HNa + Na_SL^HNa * Cao + Nao^HNa * Ca_SL)
  i_NaCa = i_NaCa_jct + i_NaCa_SL
Component ICap
  values: Fx_SLCaP_jct = 0.11, Fx_SLCaP_SL = 0.89, Q10_SLCaP = 2.35, Km = 0.0005 millimolar, H = 1.6, V_maxAF = 0.0673 microA per microF
  Q_SLCaP = Q10_SLCaP^((T - 310) / 10)
  i_Cap_jct = Q_SLCaP * V_maxAF * Fx_SLCaP_jct / (1 + (Km / Ca_jct)^H)
  i_Cap_SL = Q_SLCaP * V_maxAF * Fx_SLCaP_SL / (1 + (Km / Ca_SL)^H)
  i_Cap = i_Cap_jct + i_Cap_SL
Component ICab
  values: G_CaBk = 0.0002513 milliS per microF, Fx_CaBk_jct = 0.11, Fx_CaBk_SL = 0.89
  i_Cab_jct = G_CaBk * Fx_CaBk_jct * (V - E_Ca_jct)
  i_Cab_SL = G_CaBk * Fx_CaBk_SL * (V - E_Ca_SL)
  i_Cab = i_Cab_SL + i_Cab_jct
Component Jrel_SR
  values: Max_SR = 15, Min_SR = 1, EC50_SR = 0.45 millimolar, R = 0.888433, I = 1.02427e-07, O = 8.15663e-07, ks = 25 per millisecond, koCa = 10 per millimolar2 per millisecond, kom = 0.06 per millisecond, kiCa = 0.5 per millimolar per millisecond, kim = 0.005 per millisecond, HSR = 2.5
  kCaSR = Max_SR - (Max_SR - Min_SR) / (1 + (EC50_SR / Ca_SR)^HSR)
  koSRCa = koCa / kCaSR
  kiSRCa = kiCa * kCaSR
  RI = 1 - R - O - I
  d(R)/dtime = kim * RI - kiSRCa * Ca_jct * R - (koSRCa * Ca_jct^2 * R - kom * O)
  d(O)/dtime = koSRCa * Ca_jct^2 * R - kom * O - (kiSRCa * Ca_jct * O - kim * I)
  d(I)/dtime = kiSRCa * Ca_jct * O - kim * I - (kom * I - koSRCa * Ca_jct^2 * RI)
  j_rel_SR = ks * O * (Ca_SR - Ca_jct)
Component Jleak_SR
  values: KSRleak = 5.348e-06 per millisecond
  j_leak_SR = KSRleak * (Ca_SR - Ca_jct)
Component Jpump_SR
  values: V_max = 0.0053114 millimolar per millisecond, Q10_SRCaP = 2.6, Kmf = 0.000246 millimolar, Kmr = 1.7 millimolar, H = 1.787
  Q_SRCaP = Q10_SRCaP^((T - 310) / 10)
  j_pump_SR = Q_SRCaP * V_max * ((Cai / Kmf)^H - (Ca_SR / Kmr)^H) / (1 + (Cai / Kmf)^H + (Ca_SR / Kmr)^H)
Component ion_diffusion
  J_Na_jct_SL = (Na_jct - Na_SL) * 1.8313e-14
  J_Na_SL_myo = (Na_SL - Nai) * 1.6386e-12
  J_Ca_jct_SL = (Ca_jct - Ca_SL) * 8.2413e-13
  J_Ca_SL_myo = (Ca_SL - Cai) * 3.7243e-12
Component Na_buffer
  values: Na_SL = 8.80733 millimolar, Na_jct = 8.80329 millimolar, Na_SL_buf = 0.772085 millimolar, Na_jct_buf = 3.53989 millimolar, Nai = 8.80853 millimolar, Bmax_SL = 1.65 millimolar, Bmax_jct = 7.561 millimolar, kon = 0.0001 per millimolar per millisecond, koff = 0.001 per millisecond
  dNa_jct_buf = kon * Na_jct * (Bmax_jct - Na_jct_buf) - koff * Na_jct_buf
  dNa_SL_buf = kon * Na_SL * (Bmax_SL - Na_SL_buf) - koff * Na_SL_buf
  d(Na_jct_buf)/dtime = dNa_jct_buf
  d(Na_SL_buf)/dtime = dNa_SL_buf
  d(Na_jct)/dtime = (-Cm) * (i_Na_jct + 3 * i_NaCa_jct + i_Nab_jct + 3 * i_NaK_jct + i_CaL_Na_jct) / (Vol_jct * F) - J_Na_jct_SL / Vol_jct - dNa_jct_buf
  d(Na_SL)/dtime = (-Cm) * (i_Na_SL + 3 * i_NaCa_SL + i_Nab_SL + 3 * i_NaK_SL + i_CaL_Na_SL) / (Vol_SL * F) + (J_Na_jct_SL - J_Na_SL_myo) / Vol_SL - dNa_SL_buf
  d(Nai)/dtime = J_Na_SL_myo / Vol_myo
Component Ca_buffer
  values: Ca_SR = 0.55452 millimolar, Ca_SL = 0.000103181 millimolar, Ca_jct = 0.000173748 millimolar, Cai = 8.5974e-05 millimolar, Ca_SLB_SL = 0.111036 millimolar, Ca_SLB_jct = 0.00956636 millimolar, Ca_SLHigh_SL = 0.0729738 millimolar, Ca_SLHigh_jct = 0.00734789 millimolar, Ca_Calsequestrin = 1.24299 millimolar, Bmax_SLB_SL = 0.0374 millimolar, Bmax_SLB_jct = 0.0046 millimolar, Bmax_SLHigh_SL = 0.0134 millimolar, Bmax_SLHigh_jct = 0.00165 millimolar, Bmax_Calsequestrin = 0.14 millimolar, kon_SL = 100 per millimolar per millisecond, kon_Calsequestrin = 100 per millimolar per millisecond, koff_SLB = 1.3 per millisecond, koff_SLHigh = 0.03 per millisecond, koff_Calsequestrin = 65 per millisecond
  dCalsequestrin = kon_Calsequestrin * Ca_SR * (Bmax_Calsequestrin * Vol_myo / Vol_SR - Ca_Calsequestrin) - koff_Calsequestrin * Ca_Calsequestrin
  d(Ca_Calsequestrin)/dtime = dCalsequestrin
  dCa_SLB_SL = kon_SL * Ca_SL * (Bmax_SLB_SL * Vol_myo / Vol_SL - Ca_SLB_SL) - koff_SLB * Ca_SLB_SL
  dCa_SLB_jct = kon_SL * Ca_jct * (Bmax_SLB_jct * 0.1 * Vol_myo / Vol_jct - Ca_SLB_jct) - koff_SLB * Ca_SLB_jct
  dCa_SLHigh_SL = kon_SL * Ca_SL * (Bmax_SLHigh_SL * Vol_myo / Vol_SL - Ca_SLHigh_SL) - koff_SLHigh * Ca_SLHigh_SL
  dCa_SLHigh_jct = kon_SL * Ca_jct * (Bmax_SLHigh_jct * 0.1 * Vol_myo / Vol_jct - Ca_SLHigh_jct) - koff_SLHigh * Ca_SLHigh_jct
  d(Ca_SLB_SL)/dtime = dCa_SLB_SL
  d(Ca_SLB_jct)/dtime = dCa_SLB_jct
  d(Ca_SLHigh_SL)/dtime = dCa_SLHigh_SL
  d(Ca_SLHigh_jct)/dtime = dCa_SLHigh_jct
  dCa_jct_tot_bound = dCa_SLB_jct + dCa_SLHigh_jct
  dCa_SL_tot_bound = dCa_SLB_SL + dCa_SLHigh_SL
  i_Ca_jct_tot = i_CaL_Ca_jct - 2 * i_NaCa_jct + i_Cab_jct + i_Cap_jct
  i_Ca_SL_tot = i_CaL_Ca_SL - 2 * i_NaCa_SL + i_Cab_SL + i_Cap_SL
  d(Ca_SR)/dtime = j_pump_SR - (j_leak_SR * Vol_myo / Vol_SR + j_rel_SR) - dCalsequestrin
  d(Ca_jct)/dtime = (-i_Ca_jct_tot) * Cm / (Vol_jct * 2 * F) - J_Ca_jct_SL / Vol_jct + j_rel_SR * Vol_SR / Vol_jct + j_leak_SR * Vol_myo / Vol_jct - 1 * dCa_jct_tot_bound
  d(Ca_SL)/dtime = (-i_Ca_SL_tot) * Cm / (Vol_SL * 2 * F) + (J_Ca_jct_SL - J_Ca_SL_myo) / Vol_SL - 1 * dCa_SL_tot_bound
  d(Cai)/dtime = (-j_pump_SR) * Vol_SR / Vol_myo + J_Ca_SL_myo / Vol_myo - 1 * dCa_cytosol_tot_bound
Component cytosolic_Ca_buffer
  values: Ca_TroponinC = 0.00877319 millimolar, Ca_TroponinC_Ca_Mg = 0.107828 millimolar, Mg_TroponinC_Ca_Mg = 0.01524 millimolar, Ca_Calmodulin = 0.000291192 millimolar, Ca_Myosin = 0.00129875 millimolar, Mg_Myosin = 0.138198 millimolar, Ca_SRB = 0.00214316 millimolar, Bmax_TroponinC = 0.07 millimolar, Bmax_TroponinC_Ca_Mg_Ca = 0.14 millimolar, Bmax_TroponinC_Ca_Mg_Mg = 0.14 millimolar, Bmax_Calmodulin = 0.024 millimolar, Bmax_Myosin_Ca = 0.14 millimolar, Bmax_Myosin_Mg = 0.14 millimolar, Bmax_SRB = 0.0171 millimolar, kon_TroponinC = 32.7 per millimolar per millisecond, kon_TroponinC_Ca_Mg_Ca = 2.37 per millimolar per millisecond, kon_TroponinC_Ca_Mg_Mg = 0.003 per millimolar per millisecond, kon_Calmodulin = 34 per millimolar per millisecond, kon_Myosin_Ca = 13.8 per millimolar per millisecond, kon_Myosin_Mg = 0.0157 per millimolar per millisecond, kon_SRB = 100 per millimolar per millisecond, koff_TroponinC = 0.0196 per millisecond, koff_TroponinC_Ca_Mg_Ca = 3.2e-05 per millisecond, koff_TroponinC_Ca_Mg_Mg = 0.00333 per millisecond, koff_Calmodulin = 0.238 per millisecond, koff_Myosin_Ca = 0.00046 per millisecond, koff_Myosin_Mg = 5.7e-05 per millisecond, koff_SRB = 0.06 per millisecond
  dCa_TroponinC = kon_TroponinC * Cai * (Bmax_TroponinC - Ca_TroponinC) - koff_TroponinC * Ca_TroponinC
  dCa_TroponinC_Ca_Mg = kon_TroponinC_Ca_Mg_Ca * Cai * (Bmax_TroponinC_Ca_Mg_Ca - (Ca_TroponinC_Ca_Mg + Mg_TroponinC_Ca_Mg)) - koff_TroponinC_Ca_Mg_Ca * Ca_TroponinC_Ca_Mg
  dMg_TroponinC_Ca_Mg = kon_TroponinC_Ca_Mg_Mg * Mgi * (Bmax_TroponinC_Ca_Mg_Mg - (Ca_TroponinC_Ca_Mg + Mg_TroponinC_Ca_Mg)) - koff_TroponinC_Ca_Mg_Mg * Mg_TroponinC_Ca_Mg
  dCa_Calmodulin = kon_Calmodulin * Cai * (Bmax_Calmodulin - Ca_Calmodulin) - koff_Calmodulin * Ca_Calmodulin
  dCa_Myosin = kon_Myosin_Ca * Cai * (Bmax_Myosin_Ca - (Ca_Myosin + Mg_Myosin)) - koff_Myosin_Ca * Ca_Myosin
  dMg_Myosin = kon_Myosin_Mg * Mgi * (Bmax_Myosin_Mg - (Ca_Myosin + Mg_Myosin)) - koff_Myosin_Mg * Mg_Myosin
  dCa_SRB = kon_SRB * Cai * (Bmax_SRB - Ca_SRB) - koff_SRB * Ca_SRB
  dCa_cytosol_tot_bound = dCa_TroponinC + dCa_TroponinC_Ca_Mg + dMg_TroponinC_Ca_Mg + dCa_Calmodulin + dCa_Myosin + dMg_Myosin + dCa_SRB
  d(Ca_TroponinC)/dtime = dCa_TroponinC
  d(Ca_TroponinC_Ca_Mg)/dtime = dCa_TroponinC_Ca_Mg
  d(Mg_TroponinC_Ca_Mg)/dtime = dMg_TroponinC_Ca_Mg
  d(Ca_Calmodulin)/dtime = dCa_Calmodulin
  d(Ca_Myosin)/dtime = dCa_Myosin
  d(Mg_Myosin)/dtime = dMg_Myosin
  d(Ca_SRB)/dtime = dCa_SRB

This is A mathematical treatment of integrated Ca dynamics within the ventricular myocyte (CellML model, repository ModelEngineering/ExplorerSB).

Publication: PMID 15347581

This model runs in PCEnv, OpenCell and COR to recreate the published results. The units are consistent throughout. The model equations and output were checked using the original matlab code, and it currently recreates the Pace1 Stimulus protocol described.
ABSTRACT: We have developed a detailed mathematical model for Ca2+ handling and ionic currents in the rabbit ventricular myocyte. The objective was to develop a model that: 1), accurately reflects Ca-dependent Ca release; 2), uses realistic parameters, particularly those that concern Ca transport from the cytosol; 3), comes to steady state; 4), simulates basic excitation-contraction coupling phenomena; and 5), runs on a normal desktop computer. The model includes the following novel features: 1), the addition of a subsarcolemmal compartment to the other two commonly formulated cytosolic compartments (junctional and bulk) because ion channels in the membrane sense ion concentrations that differ from bulk; 2), the use of realistic cytosolic Ca buffering parameters; 3), a reversible sarcoplasmic reticulum (SR) Ca pump; 4), a scheme for Na-Ca exchange transport that is [Na]i dependent and allosterically regulated by [Ca]i; and 5), a practical model of SR Ca release including both inactivation/adaptation and SR Ca load dependence. The data describe normal electrical activity and Ca handling characteristics of the cardiac myocyte and the SR Ca load dependence of these processes. The model includes a realistic balance of Ca removal mechanisms (e.g., SR Ca pump versus Na-Ca exchange), and the phenomena of rest decay and frequency-dependent inotropy. A particular emphasis is placed upon reproducing the nonlinear dependence of gain and fractional SR Ca release upon SR Ca load. We conclude that this model is more robust than many previously existing models and reproduces many experimental results using parameters based largely on experimental measurements in myocytes.
The complete original paper reference is cited below:
A mathematical treatment of integrated Ca dynamics within the ventricular myocyte, Thomas R. Shannon, Fei Wang, Jose Puglisi, Christopher Weber and Donald M. Bers, 2004, Biophysical Journal, 87, 3351-3371. PubMed ID: 15347581